Reaction: H2O + O2 + N-(2-Dimethylaminoethyl)acridine-4-carboxamide <-> H2O2 + N-(2-Dimethylaminoethyl)-9-oxo-10H-acridine-4-carboxamide (SABIO-RK)

Homo sapiens: aldehyde oxidase (EC 1.2.3.1), AOX1 (Q06278). Source: Individual variation in hepatic aldehyde oxidase activity (PMID 11569919).
  H2O + O2 + N-(2-Dimethylaminoethyl)acridine-4-carboxamide => H2O2 + N-(2-Dimethylaminoethyl)-9-oxo-10H-acridine-4-carboxamide; tissue liver; rate law Michaelis-Menten; pH 7.8, 37 °C; Km(N-(2-Dimethylaminoethyl)acridine-4-carboxamide) 4.9e-06 M, concentration(N-(2-Dimethylaminoethyl)acridine-4-carboxamide) 0 to 0.0003 M, Vmax 8.333e-09 mol s^-1 g^-1, concentration(unknown compound) 1.3 mg/ml
  N-(2-Dimethylaminoethyl)acridine-4-carboxamide + H2O + O2 => H2O2 + N-(2-Dimethylaminoethyl)-9-oxo-10H-acridine-4-carboxamide; tissue liver; rate law Michaelis-Menten; pH 7.8, 37 °C; Km(N-(2-Dimethylaminoethyl)acridine-4-carboxamide) 6.8e-06 M, concentration(unknown compound) 1.3 mg/ml, concentration(N-(2-Dimethylaminoethyl)acridine-4-carboxamide) 0 to 0.0003 M, Vmax 2.667e-08 mol s^-1 g^-1
  O2 + N-(2-Dimethylaminoethyl)acridine-4-carboxamide + H2O => H2O2 + N-(2-Dimethylaminoethyl)-9-oxo-10H-acridine-4-carboxamide; tissue liver; rate law Michaelis-Menten; pH 7.8, 37 °C; Km(N-(2-Dimethylaminoethyl)acridine-4-carboxamide) 1.14e-05 M, concentration(N-(2-Dimethylaminoethyl)acridine-4-carboxamide) 0 to 0.0003 M, concentration(unknown compound) 1.3 mg/ml, Vmax 1.167e-08 mol s^-1 g^-1
  N-(2-Dimethylaminoethyl)acridine-4-carboxamide + H2O + O2 => N-(2-Dimethylaminoethyl)-9-oxo-10H-acridine-4-carboxamide + H2O2; tissue liver; rate law Michaelis-Menten; pH 7.8, 37 °C; concentration(N-(2-Dimethylaminoethyl)acridine-4-carboxamide) 0 to 0.0003 M, Km(N-(2-Dimethylaminoethyl)acridine-4-carboxamide) 7e-06 M, concentration(unknown compound) 1.3 mg/ml, Vmax 6.667e-09 mol s^-1 g^-1
  O2 + H2O + N-(2-Dimethylaminoethyl)acridine-4-carboxamide => H2O2 + N-(2-Dimethylaminoethyl)-9-oxo-10H-acridine-4-carboxamide; tissue liver; rate law Michaelis-Menten; pH 7.8, 37 °C; Km(N-(2-Dimethylaminoethyl)acridine-4-carboxamide) 8.3e-06 M, concentration(unknown compound) 1.3 mg/ml, concentration(N-(2-Dimethylaminoethyl)acridine-4-carboxamide) 0 to 0.0003 M, Vmax 3.333e-09 mol s^-1 g^-1
  N-(2-Dimethylaminoethyl)acridine-4-carboxamide + O2 + H2O => N-(2-Dimethylaminoethyl)-9-oxo-10H-acridine-4-carboxamide + H2O2; tissue liver; rate law Michaelis-Menten; pH 7.8, 37 °C; concentration(unknown compound) 1.3 mg/ml, concentration(N-(2-Dimethylaminoethyl)acridine-4-carboxamide) 0 to 0.0003 M, Vmax 2.333e-08 mol s^-1 g^-1, Km(N-(2-Dimethylaminoethyl)acridine-4-carboxamide) 1.27e-05 M
  H2O + N-(2-Dimethylaminoethyl)acridine-4-carboxamide + O2 => N-(2-Dimethylaminoethyl)-9-oxo-10H-acridine-4-carboxamide + H2O2; tissue liver; rate law Michaelis-Menten; pH 7.8, 37 °C; Vmax 1.333e-08 mol s^-1 g^-1, concentration(unknown compound) 1.3 mg/ml, Km(N-(2-Dimethylaminoethyl)acridine-4-carboxamide) 1.42e-05 M, concentration(N-(2-Dimethylaminoethyl)acridine-4-carboxamide) 0 to 0.0003 M
  O2 + N-(2-Dimethylaminoethyl)acridine-4-carboxamide + H2O => H2O2 + N-(2-Dimethylaminoethyl)-9-oxo-10H-acridine-4-carboxamide; tissue liver; rate law Michaelis-Menten; pH 7.8, 37 °C; Km(N-(2-Dimethylaminoethyl)acridine-4-carboxamide) 1.13e-05 M, Vmax 3.333e-08 mol s^-1 g^-1, concentration(unknown compound) 1.3 mg/ml, concentration(N-(2-Dimethylaminoethyl)acridine-4-carboxamide) 0 to 0.0003 M
  O2 + H2O + N-(2-Dimethylaminoethyl)acridine-4-carboxamide => N-(2-Dimethylaminoethyl)-9-oxo-10H-acridine-4-carboxamide + H2O2; tissue liver; rate law Michaelis-Menten; pH 7.8, 37 °C; Vmax 1.167e-08 mol s^-1 g^-1, concentration(unknown compound) 1.3 mg/ml, concentration(N-(2-Dimethylaminoethyl)acridine-4-carboxamide) 0 to 0.0003 M, Km(N-(2-Dimethylaminoethyl)acridine-4-carboxamide) 5e-06 M
  O2 + N-(2-Dimethylaminoethyl)acridine-4-carboxamide + H2O => N-(2-Dimethylaminoethyl)-9-oxo-10H-acridine-4-carboxamide + H2O2; tissue liver; rate law Michaelis-Menten; pH 7.8, 37 °C; Vmax 5.167e-08 mol s^-1 g^-1, concentration(N-(2-Dimethylaminoethyl)acridine-4-carboxamide) 0 to 0.0003 M, Km(N-(2-Dimethylaminoethyl)acridine-4-carboxamide) 9.4e-06 M, concentration(unknown compound) 1.3 mg/ml
  O2 + N-(2-Dimethylaminoethyl)acridine-4-carboxamide + H2O => H2O2 + N-(2-Dimethylaminoethyl)-9-oxo-10H-acridine-4-carboxamide; tissue liver; rate law Michaelis-Menten; pH 7.8, 37 °C; concentration(N-(2-Dimethylaminoethyl)acridine-4-carboxamide) 0 to 0.0003 M, Vmax 2e-08 mol s^-1 g^-1, concentration(unknown compound) 1.3 mg/ml, Km(N-(2-Dimethylaminoethyl)acridine-4-carboxamide) 8.1e-06 M
  O2 + N-(2-Dimethylaminoethyl)acridine-4-carboxamide + H2O => H2O2 + N-(2-Dimethylaminoethyl)-9-oxo-10H-acridine-4-carboxamide; tissue liver; rate law Michaelis-Menten; pH 7.8, 37 °C; Km(N-(2-Dimethylaminoethyl)acridine-4-carboxamide) 4.6e-06 M, concentration(unknown compound) 1.3 mg/ml, Vmax 1.333e-08 mol s^-1 g^-1, concentration(N-(2-Dimethylaminoethyl)acridine-4-carboxamide) 0 to 0.0003 M
  O2 + N-(2-Dimethylaminoethyl)acridine-4-carboxamide + H2O => N-(2-Dimethylaminoethyl)-9-oxo-10H-acridine-4-carboxamide + H2O2; tissue liver; rate law Michaelis-Menten; pH 7.8, 37 °C; concentration(N-(2-Dimethylaminoethyl)acridine-4-carboxamide) 0 to 0.0003 M, Km(N-(2-Dimethylaminoethyl)acridine-4-carboxamide) 3.5e-06 M, concentration(unknown compound) 1.3 mg/ml, Vmax 3e-08 mol s^-1 g^-1
  O2 + H2O + N-(2-Dimethylaminoethyl)acridine-4-carboxamide => N-(2-Dimethylaminoethyl)-9-oxo-10H-acridine-4-carboxamide + H2O2; tissue liver; inhibited by Menadione
  N-(2-Dimethylaminoethyl)acridine-4-carboxamide + H2O + O2 => N-(2-Dimethylaminoethyl)-9-oxo-10H-acridine-4-carboxamide + H2O2; tissue liver; inhibited by Menadione
  H2O + N-(2-Dimethylaminoethyl)acridine-4-carboxamide + O2 => N-(2-Dimethylaminoethyl)-9-oxo-10H-acridine-4-carboxamide + H2O2; tissue liver; inhibited by Menadione
  N-(2-Dimethylaminoethyl)acridine-4-carboxamide + O2 + H2O => N-(2-Dimethylaminoethyl)-9-oxo-10H-acridine-4-carboxamide + H2O2; tissue liver; inhibited by Menadione
  O2 + N-(2-Dimethylaminoethyl)acridine-4-carboxamide + H2O => N-(2-Dimethylaminoethyl)-9-oxo-10H-acridine-4-carboxamide + H2O2; tissue liver; inhibited by Menadione
  N-(2-Dimethylaminoethyl)acridine-4-carboxamide + O2 + H2O => H2O2 + N-(2-Dimethylaminoethyl)-9-oxo-10H-acridine-4-carboxamide; tissue liver; inhibited by Menadione
  N-(2-Dimethylaminoethyl)acridine-4-carboxamide + H2O + O2 => H2O2 + N-(2-Dimethylaminoethyl)-9-oxo-10H-acridine-4-carboxamide; tissue liver; inhibited by Menadione
  H2O + O2 + N-(2-Dimethylaminoethyl)acridine-4-carboxamide => N-(2-Dimethylaminoethyl)-9-oxo-10H-acridine-4-carboxamide + H2O2; tissue liver; inhibited by Menadione
  O2 + N-(2-Dimethylaminoethyl)acridine-4-carboxamide + H2O => H2O2 + N-(2-Dimethylaminoethyl)-9-oxo-10H-acridine-4-carboxamide; tissue liver; inhibited by Menadione
  O2 + H2O + N-(2-Dimethylaminoethyl)acridine-4-carboxamide => H2O2 + N-(2-Dimethylaminoethyl)-9-oxo-10H-acridine-4-carboxamide; tissue liver; inhibited by Menadione
Homo sapiens: aldehyde oxidase (EC 1.2.3.1), AOX1 (Q06278). Source: Evidence for substrate-dependent inhibition profiles for human liver aldehyde oxidase (PMID 22996261).
  N-(2-Dimethylaminoethyl)acridine-4-carboxamide + O2 + H2O => N-(2-Dimethylaminoethyl)-9-oxo-10H-acridine-4-carboxamide + H2O2; tissue liver; rate law Michaelis-Menten; pH 7.4, 37 °C; concentration(unknown compound) 0.05 mg/ml, Km(N-(2-Dimethylaminoethyl)acridine-4-carboxamide) 6.3e-06 ± 8e-07 M, concentration(N-(2-Dimethylaminoethyl)acridine-4-carboxamide) 1.6e-06 to 0.0001 M, Vmax 3.833e-08 ± 1.333e-09 mol s^-1 g^-1
  N-(2-Dimethylaminoethyl)acridine-4-carboxamide + O2 + H2O => H2O2 + N-(2-Dimethylaminoethyl)-9-oxo-10H-acridine-4-carboxamide; tissue liver; inhibited by Estradiol-17beta; rate law Mixed inhibition; pH 7.4, 37 °C; concentration(unknown compound) 0.05 mg/ml, concentration(Estradiol-17beta) 0 to 2e-06 M, Ki(Estradiol-17beta) 4.4e-06 ± 4e-07 M, concentration(N-(2-Dimethylaminoethyl)acridine-4-carboxamide) 1.6e-06 to 0.0001 M, Ki(Estradiol-17beta) 8.7e-07 ± 5e-07 M
  H2O + O2 + N-(2-Dimethylaminoethyl)acridine-4-carboxamide => N-(2-Dimethylaminoethyl)-9-oxo-10H-acridine-4-carboxamide + H2O2; tissue liver; inhibited by Menadione; rate law Mixed inhibition; pH 7.4, 37 °C; Ki(Menadione) 4.7e-07 ± 0 M, concentration(N-(2-Dimethylaminoethyl)acridine-4-carboxamide) 1.6e-06 to 0.0001 M, concentration(unknown compound) 0.05 mg/ml, Ki(Menadione) 1.5e-06 ± 5e-07 M
  N-(2-Dimethylaminoethyl)acridine-4-carboxamide + H2O + O2 => H2O2 + N-(2-Dimethylaminoethyl)-9-oxo-10H-acridine-4-carboxamide; tissue liver; inhibited by Ethynyl estradiol; rate law Mixed inhibition; pH 7.4, 37 °C; concentration(N-(2-Dimethylaminoethyl)acridine-4-carboxamide) 1.6e-06 to 0.0001 M, concentration(unknown compound) 0.05 mg/ml, Ki(Ethynyl estradiol) 4.3e-07 ± 2e-07 M, Ki(Ethynyl estradiol) 3.6e-06 ± 4e-07 M
  H2O + O2 + N-(2-Dimethylaminoethyl)acridine-4-carboxamide => N-(2-Dimethylaminoethyl)-9-oxo-10H-acridine-4-carboxamide + H2O2; tissue liver; inhibited by Domperidone; rate law Competitive inhibition; pH 7.4, 37 °C; Ki(Domperidone) 1.2e-06 ± 2e-07 M, concentration(N-(2-Dimethylaminoethyl)acridine-4-carboxamide) 1.6e-06 to 0.0001 M, concentration(unknown compound) 0.05 mg/ml
  O2 + H2O + N-(2-Dimethylaminoethyl)acridine-4-carboxamide => H2O2 + N-(2-Dimethylaminoethyl)-9-oxo-10H-acridine-4-carboxamide; tissue liver; inhibited by Chlorpromazine; rate law Competitive inhibition; pH 7.4, 37 °C; concentration(N-(2-Dimethylaminoethyl)acridine-4-carboxamide) 1.6e-06 to 0.0001 M, concentration(Chlorpromazine) 0 to 2e-06 M, concentration(unknown compound) 0.05 mg/ml, Ki(Chlorpromazine) 6.2e-07 ± 7e-08 M
  N-(2-Dimethylaminoethyl)acridine-4-carboxamide + O2 + H2O => N-(2-Dimethylaminoethyl)-9-oxo-10H-acridine-4-carboxamide + H2O2; tissue liver; inhibited by Clozapine; rate law Competitive inhibition; pH 7.4, 37 °C; concentration(Clozapine) 0 to 5e-05 M, concentration(N-(2-Dimethylaminoethyl)acridine-4-carboxamide) 1.6e-06 to 0.0001 M, concentration(unknown compound) 0.05 mg/ml, Ki(Clozapine) 5.1e-06 ± 9e-07 M
  O2 + H2O + N-(2-Dimethylaminoethyl)acridine-4-carboxamide => N-(2-Dimethylaminoethyl)-9-oxo-10H-acridine-4-carboxamide + H2O2; tissue liver; inhibited by Raloxifene; rate law Competitive inhibition; pH 7.4, 37 °C; Ki(Raloxifene) 2.3e-09 ± 6e-10 M, concentration(Raloxifene) 0 to 4e-08 M, concentration(unknown compound) 0.05 mg/ml, concentration(N-(2-Dimethylaminoethyl)acridine-4-carboxamide) 1.6e-06 to 0.0001 M